Text mining of the figure suggests these Homo sapiens genes: NLRP3, CD46, C3, C5, CD28, OFC3, CD4, CD40, CD86, APC

Caption: Effects of immune cell-derived complement on T cell immune responses. TCR ligation in addition to costimulation results in immune cell production and local activation of alternative pathway complement components. Subsequently, C3a/Cs5a bind to their surface receptors expressed on a) T cells, initiating proliferative and survival signals, and b) on APCs, inducing upregulation of costimulatory molecules and release of innate cytokines. TCR ligation plus crosslinking of CD46 activates human T cell intrinsic inflammasomes via signaling that likely depends on intracellular formation of C5a. Inflammasome activation on T cells, in turn, enhances IFNγ production and Th1 differentiation.
Paper: Blurring the Lines between Innate and Adaptive Immunity. Nicholas Chun, et al. Transplantation. ;100(9):1789-1790. PMC4996367, F1
Pathway figure: Immune cell-derived complement on T cell immune responses
